SOCS7 (Homo sapiens): relations recorded in Comparative Toxicogenomics Database
This database curates links between chemicals and genes. Its gene-to-gene pairs are inferred by rule, often only because both genes are linked to the same chemical, so the cited papers may not show a direct effect.

SOCS7 is affected by 3-methylcholanthrene [PMID 20348232]; Copper [PMID 31162603]; all-trans-retinoic acid [PMID 33167477]; benzo[a]pyrene [PMID 27901495]; cadmium atom [PMID 35301059]; carbamazepine [PMID 24752500]; chelator [PMID 31162603]; cyclosporin A [PMID 25562108]; diclofenac [PMID 24752500]; dicrotophos [PMID 28302478]; doxorubicin [PMID 29803840]; formaldehyde [PMID 20655997]; methylparaben [PMID 31745603]; paracetamol [PMID 29067470]; resorcinol [PMID 22623647]; simvastatin [PMID 18453621]; urethane [PMID 28818685]; valproic acid [PMID 23179753].
SOCS7 is in a complex with AHR.